Glycolysis in Macaca fascicularis (Crab-eating macaque) (Cynomolgus monkey)

Class: Carbohydrate degradation

Sub-pathway: D-glyceraldehyde 3-phosphate and glycerone phosphate from D-glucose
Step 2 of 4: Glucose-6-phosphate isomerase, gene GPI, UniProt Q4R591, EC 5.3.1.9, 5.1.3.-
  alpha-D-glucose 6-phosphate <=> beta-D-fructose 6-phosphate [RHEA:11816]
  alpha-D-glucose 6-phosphate <=> beta-D-glucose 6-phosphate [RHEA:16249]
  alpha-D-fructose 6-phosphate <=> beta-D-fructose 6-phosphate [RHEA:85579]
  alpha-D-mannose 6-phosphate <=> beta-D-mannose 6-phosphate [RHEA:85583]
  D-glucose 6-phosphate <=> D-mannose 6-phosphate [RHEA:85575]
  Location: Cytoplasm. Secreted
  Evidence for the pathway: by similarity
Step 3 of 4: ATP-dependent 6-phosphofructokinase, muscle type, gene PFKM, UniProt Q60HD9, EC 2.7.1.11
  beta-D-fructose 6-phosphate + ATP => beta-D-fructose 1,6-bisphosphate + ADP + H(+) [RHEA:16109]
  Cofactors: Mg(2+)
  Regulation: Allosterically activated by ADP, AMP, or fructose 2,6-bisphosphate, and allosterically inhibited by ATP or citrate.
  Location: Cytoplasm
  Evidence for the pathway: by sequence model
Step 4 of 4: Fructose-bisphosphate aldolase C, gene ALDOC, UniProt Q9GKW3, EC 4.1.2.13
  beta-D-fructose 1,6-bisphosphate <=> D-glyceraldehyde 3-phosphate + dihydroxyacetone phosphate [RHEA:14729]

Sub-pathway: D-glyceraldehyde 3-phosphate from glycerone phosphate
Step 1 of 1: Triosephosphate isomerase, gene TPI1, UniProt Q60HC9, EC 5.3.1.1, 4.2.3.3
  dihydroxyacetone phosphate = methylglyoxal + phosphate [RHEA:17937]
  D-glyceraldehyde 3-phosphate <=> dihydroxyacetone phosphate [RHEA:18585]
  Location: Cytoplasm
  Function: Triosephosphate isomerase is an extremely efficient metabolic enzyme that catalyzes the interconversion between dihydroxyacetone phosphate (DHAP) and D-glyceraldehyde-3-phosphate (G3P) in glycolysis and gluconeogenesis.
  Function: It is also responsible for the non-negligible production of methylglyoxal a reactive cytotoxic side-product that modifies and can alter proteins, DNA and lipids.
  Evidence for the pathway: by sequence model

Sub-pathway: pyruvate from D-glyceraldehyde 3-phosphate
Step 1 of 5: Glyceraldehyde-3-phosphate dehydrogenase, testis-specific, gene GAPDHS, UniProt Q4R3T1, EC 1.2.1.12
  D-glyceraldehyde 3-phosphate + phosphate + NAD(+) <=> (2R)-3-phospho-glyceroyl phosphate + NADH + H(+) [RHEA:10300]
  Location: Cytoplasm
Step 2 of 5: Phosphoglycerate kinase 1, gene PGK1, UniProt Q60HD8, EC 2.7.11.1, 2.7.2.3
  (2R)-3-phosphoglycerate + ATP <=> (2R)-3-phospho-glyceroyl phosphate + ADP [RHEA:14801]
  L-seryl-[protein] + ATP = O-phospho-L-seryl-[protein] + ADP + H(+) [RHEA:17989]
  Cofactors: Mg(2+)
  Location: Cytoplasm, cytosol. Mitochondrion matrix
  Evidence for the pathway: by similarity
Step 2 of 5: Phosphoglycerate kinase 2, gene PGK2, UniProt Q4R3K4, EC 2.7.2.3
  (2R)-3-phosphoglycerate + ATP <=> (2R)-3-phospho-glyceroyl phosphate + ADP [RHEA:14801]
  Cofactors: Mg(2+)
  Location: Cytoplasm
  Function: Catalyzes the reversible conversion of 1,3-diphosphoglycerate to 3-phosphoglycerate and plays a role in glycolysis and gluconeogenesis. Essential for sperm motility and male fertility but not required for the completion of spermatogenesis.
Step 4 of 5: Alpha-enolase, gene ENO1, UniProt Q4R5L2, EC 4.2.1.11
  (2R)-2-phosphoglycerate <=> phosphoenolpyruvate + H2O [RHEA:10164]
  Cofactors: Mg(2+)
  Location: Cytoplasm. Cell membrane
